A biosynthetic gene cluster
Organism: Micromonospora endolithica (NCBI taxon 230091)
Biosynthetic class: PKS
Locus: MT904273.1, positions 1-24294. Evidence linking the locus to the compound: Heterologous expression; Gene expression correlated with compound production
Annotation: completeness unknown, quality questionable.

Genes, in cluster order
- QZS07520.1: hypothetical protein
- QZS07497.1: hypothetical protein
- QZS07498.1: hypothetical protein
- QZS07499.1: hypothetical protein. predicted role: biosynthetic, additional
- QZS07500.1: hypothetical protein. predicted role: biosynthetic, additional
- QZS07501.1: hypothetical protein
- QZS07502.1: hypothetical protein
- QZS07503.1: hypothetical protein. predicted role: other
- QZS07504.1: hypothetical protein
- QZS07505.1: hypothetical protein
- QZS07506.1: hypothetical protein. predicted role: biosynthetic, additional
- QZS07507.1: hypothetical protein
- QZS07508.1: hypothetical protein
- QZS07509.1: hypothetical protein
- QZS07510.1: hypothetical protein
- QZS07511.1: hypothetical protein. predicted role: biosynthetic, additional; domains ubiA
- QZS07512.1: hypothetical protein. predicted role: biosynthetic, additional
- QZS07513.1: hypothetical protein. predicted role: biosynthetic, additional; domains Acyl-CoA_dh_N, Acyl-CoA_dh_M, Acyl-CoA_dh_1
- losA (QZS07521.1): type III polyketide synthase. predicted role: biosynthetic; domains Chal_sti_synt_N, Chal_sti_synt_C
- QZS07514.1: hypothetical protein
- QZS07515.1: hypothetical protein
- QZS07516.1: hypothetical protein
- QZS07517.1: hypothetical protein. predicted role: biosynthetic, additional; domains NTP_transf_3
- QZS07518.1: hypothetical protein
- QZS07519.1: hypothetical protein

References: PMID 33050154, doi:10.3390/molecules25204594

This cluster makes loseolamycin A1, loseolamycin A2 (MIBiG BGC0002362).

Compounds
- loseolamycin A1: SMILES CC(C)(O)CCCCCCCCCCCCC1=CC(O)=CC(O)=C1; bioactivity: antibacterial; database ids npatlas:NPA033123
- loseolamycin A2: SMILES CC(O)CCCCCCCCCCCCCC1=CC(O)=CC(O)=C1; bioactivity: antibacterial; database ids npatlas:NPA033124